Curated chemical-gene interactions, Comparative Toxicogenomics Database
Organism: Rattus norvegicus

Interactions in context:
- [the compound co-treated with Cyclosporine] results in decreased activity of OTC protein (PMID 3097147)
- the compound inhibits the reaction [[Calcimycin co-treated with Tetradecanoylphorbol Acetate] promotes the reaction [PRL protein results in increased activity of OTC protein]] (PMID 3097147)
- the compound inhibits the reaction [Calcimycin promotes the reaction [PRL protein results in increased activity of OTC protein]] (PMID 3097147)
- the compound inhibits the reaction [Calcimycin promotes the reaction [Tetradecanoylphorbol Acetate results in increased activity of OTC protein]] (PMID 3097147)
- the compound inhibits the reaction [PRL protein results in increased activity of OTC protein] (PMID 3097147)
- the compound inhibits the reaction [Tetradecanoylphorbol Acetate promotes the reaction [PRL protein results in increased activity of OTC protein]] (PMID 3097147)
- the compound inhibits the reaction [Tetradecanoylphorbol Acetate results in increased activity of OTC protein] (PMID 3097147)

Effects on cell and tissue processes:
- [the compound co-treated with Calcimycin] inhibits the reaction [Tetradecanoylphorbol Acetate results in increased cell population proliferation], in Lymph Nodes, Cell Line, Tumor (PMID 3097147)
- [the compound co-treated with Calcimycin] results in decreased cell population proliferation, in Lymph Nodes, Cell Line, Tumor (PMID 3097147)
- the compound inhibits the reaction [[Calcimycin co-treated with Tetradecanoylphorbol Acetate] promotes the reaction [PRL protein results in increased cell population proliferation]], in Lymph Nodes, Cell Line, Tumor (PMID 3097147)
- the compound inhibits the reaction [PRL protein results in increased cell population proliferation], in Lymph Nodes, Cell Line, Tumor (PMID 3097147)
- the compound inhibits the reaction [Tetradecanoylphorbol Acetate promotes the reaction [PRL protein results in increased cell population proliferation]], in Lymph Nodes, Cell Line, Tumor (PMID 3097147)
- the compound inhibits the reaction [Tetradecanoylphorbol Acetate results in increased cell population proliferation], in Lymph Nodes, Cell Line, Tumor (PMID 3097147)
- the compound promotes the reaction [Calcimycin inhibits the reaction [PRL protein results in increased cell population proliferation]], in Lymph Nodes, Cell Line, Tumor (PMID 3097147)

Compound: didemnins (MeSH C030051)
